methionine gamma-lyase
KEGG ortholog K21173
Symbol: calE6

## Pathways
* Biosynthesis of enediyne antibiotics (map01059)
* Metabolic pathways (map01100)
* Biosynthesis of secondary metabolites (map01110)

## Modules
* 10-membered enediyne core biosynthesis, malonyl-CoA => 3-hydroxyhexadeca-4,6,8,10,12,14-hexaenoyl-ACP => 10-membered enediyne core (M00825)

## Functional classification
* KEGG Orthology (KO) > Brite Hierarchies > Protein families: metabolism > Polyketide biosynthesis proteins
* Polyketide biosynthesis proteins > Polyketide tailoring proteins > Others

## Cross-references
* COG: COG0626

## References
* Ahlert J et al. The calicheamicin gene cluster and its iterative type I enediyne PKS. Science 297:1173-6 (2002) PMID:12183629
* Song H et al. Identification and characterization of a methionine gamma-lyase in the calicheamicin biosynthetic cluster of Micromonospora echinospora. Chembiochem 16:100-9 (2015) PMID:25404066
